Organism: Homo sapiens
Source: DEPOD

Protein substrates and sites (3):
- SMAD1 (SMAD family member 1): (in vivo); PMID 16510868
- PDHA2 (pyruvate dehydrogenase E1 subunit alpha 2): Ser-230, Ser-291, Ser-298 YGMGTsTERAA, RYHGHsMSDPG, SDPGVsYRTRE (in vitro); PMID 16436377
- PDHA1 (pyruvate dehydrogenase E1 subunit alpha 1): Ser-232, Ser-293, Ser-300 YGMGTsVERAA, RYHGHsMSDPG, SDPGVsYRTRE (in vitro); PMID 14644048, 16436377

Phosphatase: PDP2 (pyruvate dehydrogenase phosphatase catalytic subunit 2)
